Ortholog: arginine/ornithine permease
KEGG ortholog K02205
Symbol: rocE, rocC

Functional classification:
KEGG Orthology (KO) > Brite Hierarchies > Protein families: signaling and cellular processes > Transporters
Transporters > Other transporters > Electrochemical potential-driven transporters

Genes in model organisms:
Bacillus subtilis subsp. subtilis 168: rocC, rocE
Pseudomonas aeruginosa PAO1: PA4981

Cross-references:
COG: COG0833
TC: 2.A.3.1

References:
Gardan R et al. Expression of the rocDEF operon involved in arginine catabolism in Bacillus subtilis. J Mol Biol 249:843-56 (1995) PMID:7540694
Gardan R et al. Role of the transcriptional activator RocR in the arginine-degradation pathway of Bacillus subtilis. Mol Microbiol 24:825-37 (1997) PMID:9194709
